Type: protein
Organism: Homo sapiens

Curated causal relations that act on it:
IRX1 (Iroquois-class homeodomain protein IRX-1) increases the expression of [this protein] by transcriptional regulation (indirect).
  Evidence (PMID 20440264; Homo sapiens): We identified a number of target genes by global microarray analysis after IRX1 transfection combined with real-time PCR and chromatin immunoprecipitation assay.  Upregulation of PTGS2, ANPEP, KDR, UGT8, INHBA, ERMAP, [this protein] and SPON1 was confirmed.

Regulated entity: RALGPS1
Identifier: Q5JS13
Protein name: Ras-specific guanine nucleotide-releasing factor RalGPS1